A compound

Properties
* Formula: C27H32O14
* Exact mass: 580.1792
* Mol weight: 580.53

Reactions
* Naringenin 7-O-beta-D-glucoside + UDP-L-rhamnose <=> this compound + UDP (R06820, EC 2.4.1.236)
* Naringin chalcone <=> this compound (R08024)
* this compound + H2O <=> Naringenin 7-O-beta-D-glucoside + beta-L-Rhamnose (R13064, EC 3.2.1.40)

Pathways
* Flavonoid biosynthesis (map00941)
* Degradation of flavonoids (map00946)
* Metabolic pathways (map01100)

Classification
* Lipids > PK  Polyketides > PK12 Flavonoids > PK1214 Flavanones
* Phytochemical compounds > Flavonoids > Flavonoids > Flavanones
* Glycosides > O-glycosides > Flavonoid glycosides > Flavanones
* Dietary phytochemicals [br08012.html] > Flavonoids

Name of this compound: Naringin
KEGG compound C09789
Also called: Naringenin 7-O-neohesperidoside; Naringenin 7-O-[alpha-L-rhamnosyl-(1->2)-beta-D-glucoside]

Cross-references
* CAS: 10236-47-2
* PubChem: 11977
* ChEBI: 28819
* LIPIDMAPS: LMPK12140235
* KNApSAcK: C00000983
* PDB-CCD: ZWN[PDBj]
* J-GLOBAL: J10.482E
